4-hydroxy-6-(pyridin-3-yl)-2H-pyran-2-one (cpd38931) in ModelSEED biochemistry

formula C10H6NO3, charge -1; SMILES O=c1cc([O-])cc(-c2cccnc2)o1; InChIKey HWOWEGAQDKKHDR-UHFFFAOYSA-M

Synonyms: HPPO(1-)

ChEBI 149707

Formed in:
- H+ + 2 Malonyl-CoA + nicotinyl-CoA => 3 CoA + 2 CO2 + 4-hydroxy-6-(pyridin-3-yl)-2H-pyran-2-one (rxn55661)
Consumed in:
- Farnesyldiphosphate + 4-hydroxy-6-(pyridin-3-yl)-2H-pyran-2-one => PPi + 4-hydroxy-3-[(2E,6E)-farnesyl]-6-(pyridin-3-yl)-2H-pyran-2-one (rxn55662)